Organism: Lactobacillaceae
Source: RegPrecise 3
Regulator type: RNA regulatory element
Genomes: Leuconostoc mesenteroides subsp. mesenteroides ATCC 8293 (1 genes); Lactobacillus plantarum WCFS1 (1 genes); Lactobacillus johnsonii NCC 533 (1 genes); Lactobacillus acidophilus NCFM (1 genes); Pediococcus pentosaceus ATCC 25745 (1 genes); Lactobacillus sakei subsp. sakei 23K (1 genes); Lactobacillus casei ATCC 334 (1 genes); Lactobacillus fermentum IFO 3956 (1 genes); Lactobacillus salivarius subsp. salivarius UCC118 (1 genes); Lactobacillus brevis ATCC 367 (2 genes); Lactobacillus helveticus DPC 4571 (1 genes); Lactobacillus reuteri JCM 1112 (1 genes); Lactobacillus rhamnosus GG (1 genes)

Regulated gene orthologs, most conserved first:
- argS (Arginyl-tRNA synthetase (EC 6.1.1.19)): 13 of 13 genomes (LEUM_1215, lp_1391, LJ0686, LBA1600, PEPE_0669, LSA1421, LSEI_1728, LAF_1333, LSL_0677, LVIS_1491, lhv_1699, LAR_1204, LGG_01786)
- oppA (ABC-type oligopeptide transport system, periplasmic component): 1 of 13 genomes (LVIS_0024)

Regulog: T-box(Arg) - Lactobacillaceae
Biological process: Amino acid metabolism
Effector: Arg-tRNA
Regulator family: RF00230
